EC 2.4.1.303: UDP-Gal:alpha-D-GlcNAc-diphosphoundecaprenol beta-1,3-galactosyltransferase (BRENDA)
Synonyms: UDP-Gal:GlcNAc-R beta1,3-galactosyltransferase, UDP-Gal:GlcNAc-R galactosyltransferase, UDP-Gal:GlcNAcalpha-pyrophosphate-R beta1,3-galactosyltransferase, WbbD, WbbD beta3Gal-transferase
MetaCyc pathways: Escherichia coli serotype O:7 O antigen biosynthesis

Protein:
- Escherichia coli, Escherichia coli VW187 [Montoya-Peleaz 2005, Riley 2005, Brockhausen 2006]
- wbbD (Q03084); Escherichia coli, Escherichia coli VW187 (O7:K1) [Brockhausen 2008]

Natural substrates and products:
- UDP-alpha-D-galactose + N-acetyl-alpha-D-glucosaminyl-diphospho-ditrans,octacis-undecaprenol -> UDP + beta-D-Gal-beta-(1->3)-alpha-D-GlcNAc-diphospho-ditrans,octacis-undecaprenol (the enzyme is involved O7 lipopolysaccharide biosynthesis); Escherichia coli, Escherichia coli VW187 (O7:K1) [Brockhausen 2008]

Substrates and products:
- WbbD require at least one phosphate in the acceptor substrate which has to be directly linked to GlcNAc, and ise optimally active when GlcNAc is linked to diphosphate. No glycosyl transfer is observed with cytidine-monophosphate N-acetylneuraminic acid, UDP-GalNAc, GDP-Man or UDP-GlcNAc. WbbD does not recognize GlcNAc linked to a glycopeptide; Escherichia coli, Escherichia coli VW187 (O7:K1) [Brockhausen 2008]
- UDP-alpha-D-galactose + 1-O-(11-phenoxyundecyl-diphosphoryl)-alpha-D-glucopyranoside -> UDP + 1-O-(11-phenoxyundecyl-diphosphoryl)-3-O-beta-D-galactopyranosyl-alpha-D-glucopyranoside (synthetic substrate, which is an analog of N-acetyl-D-glucosaminyldiphospho-ditrans,octacis-undecaprenol); Escherichia coli, Escherichia coli VW187 [Montoya-Peleaz 2005, Riley 2005]
- UDP-alpha-D-galactose + 1-O-(11-phenoxyundecyl-diphosphoryl)-alpha-D-glucopyranoside -> UDP + 1-O-(11-phenoxyundecyl-diphosphoryl)-3-O-beta-D-galactopyranosyl-alpha-D-glucopyranoside (synthetic substrate, which is an analog of N-acetyl-D-glucosaminyldiphospho-ditrans,octacis-undecaprenol. The enzyme does not require a specific length of the lipid chain but can act on GlcNAc-alpha-PO3-PO3-(CH2)R-OPh substrates where R can be 6, 11 or 16 carbons); Escherichia coli, Escherichia coli VW187 (O7:K1) [Brockhausen 2008]
- UDP-alpha-D-galactose + 1-O-(16-phenoxyhexadecyl-diphosphoryl)-alpha-D-glucopyranoside -> UDP + 1-O-(16-phenoxyhexadecyl-diphosphoryl)-3-O-beta-D-galactopyranosyl-alpha-D-glucopyranoside (synthetic substrate, which is an analog of N-acetyl-D-glucosaminyldiphospho-ditrans,octacis-undecaprenol. The enzyme does not require a specific length of the lipid chain but can act on GlcNAc-alpha-PO3-PO3-(CH2)R-OPh substrates where R can be 6, 11 or 16 carbons); Escherichia coli, Escherichia coli VW187 (O7:K1) [Brockhausen 2008]
- UDP-alpha-D-galactose + 1-O-(6-phenoxyhex-1-yl-diphosphoryl)-alpha-D-glucopyranoside -> UDP + 1-O-(6-phenoxyhexadecyl-diphosphoryl)-3-O-beta-D-galactopyranosyl-alpha-D-glucopyranoside (synthetic substrate, which is an analog of N-acetyl-D-glucosaminyldiphospho-ditrans,octacis-undecaprenol. The enzyme does not require a specific length of the lipid chain but can act on GlcNAc-alpha-PO3-PO3-(CH2)R-OPh substrates where R can be 6, 11 or 16 carbons); Escherichia coli [Brockhausen 2008]
- UDP-alpha-D-galactose + GlcNAc-alpha-PO3-PO3-(CH2)11-O-phenyl -> UDP + D-Gal-beta-(1->3)-GlcNAc-alpha-PO3-PO3-(CH2)11-O-phenyl (synthetic substrate, which is an analog of N-acetyl-D-glucosaminyldiphospho-ditrans,octacis-undecaprenol); Escherichia coli, Escherichia coli VW187 [Brockhausen 2006]
- UDP-alpha-D-galactose + N-acetyl-alpha-D-glucosaminyl-diphospho-ditrans,octacis-undecaprenol -> UDP + beta-D-Gal-beta-(1->3)-alpha-D-GlcNAc-diphospho-ditrans,octacis-undecaprenol (the enzyme is specific for UDP-galactose as donor substrate); Escherichia coli, Escherichia coli VW187 (O7:K1) [Brockhausen 2008]

Metals and ions:
- requirement for divalent metal ion; Escherichia coli [Brockhausen 2008]
- Co2+ (5 mM, yields 38% activity, respectively, compared with 5 mM MnCl2); Escherichia coli [Riley 2005]
- Mg2+ (5 mM, yields 11% activity, respectively, compared with 5 mM MnCl2); Escherichia coli [Riley 2005]
- Mn2+ (optimal activity in presence of 2.5 mM Mn2+. Without addition of divalent metal the activity is less than 4.5% of the activity in presence of Mn2+); Escherichia coli [Riley 2005]
- Zn2+ (5 mM, yields 9% activity, respectively, compared with 5 mM MnCl2); Escherichia coli [Riley 2005]

Activators (+):
- detergents in the assay do not increase glycosyl transfer; Escherichia coli [Riley 2005]

Inhibitors (-):
- CHAPS (activity is diminished in the presence of CHAPS at concentrations of 0.1250.6%); Escherichia coli [Riley 2005]

KM:
- 0.08 mM for 1-O-(11-phenoxyundecyl-diphosphoryl)-alpha-D-glucopyranoside (pH 7.0, 37°C); Escherichia coli [Riley 2005]
- 1.2 mM for UDP-alpha-D-galactose (pH 7.0, 37°C); Escherichia coli [Riley 2005]

Function:
- malfunction (a mutant strain with a defective wbbD gene is unable to form O7 LPS and lacks this specific galactosyltransferase activity. The normal phenotype is restored by complementing the mutant with the cloned wbbD gene); Escherichia coli [Riley 2005]
- physiological function (the enzyme is essential for O antigen synthesis in the VW187 strain); Escherichia coli [Brockhausen 2008]
- physiological function (the enzyme is involved in the biosynthesis of the O7-specific lipopolysaccharide); Escherichia coli [Riley 2005]

pH optimum:
- 6-8 (broad optimum); Escherichia coli [Riley 2005]
- 7 (assay at); Escherichia coli [Brockhausen 2008]

Temperature optimum:
- 37 °C (assay at); Escherichia coli [Brockhausen 2008]

Cloning:
- expressed as a GST-fusion protein encoded by pCM227 in DH5alpha; Escherichia coli [Riley 2005]

Application:
- analysis (the synthetic substrate GlcNAcalpha-PO3-PO3-(CH2)11-O-phenyl is used to develop an assay for UDP-Gal:GlcNAc-R galactosyltransferase); Escherichia coli [Montoya-Peleaz 2005]
- medicine (differences between mammalian and bacterial enzymes could be exploited in the design of specific glycosyltransferase inhibitors that block the synthesis of O-antigens); Escherichia coli [Brockhausen 2008]

Names used:
- UDP-Gal:GlcNAc-R beta1,3-galactosyltransferase; Escherichia coli [Brockhausen 2008]
- UDP-Gal:GlcNAc-R galactosyltransferase; Escherichia coli [Montoya-Peleaz 2005]
- UDP-Gal:GlcNAcalpha-pyrophosphate-R beta1,3-galactosyltransferase; Escherichia coli [Riley 2005]
- WbbD; Escherichia coli [Riley 2005, Brockhausen 2008]
- WbbD beta3Gal-transferase; Escherichia coli [Brockhausen 2008]

References:
[Montoya-Peleaz 2005] Montoya-Peleaz, P.J.; Riley, J.G.; Szarek, W.A.; Valvano, M.A.; Schutzbach, J.S.; Brockhausen, I. Identification of a UDP-Gal: GlcNAc-R galactosyltransferase activity in Escherichia coli VW187 (2005), Bioorg. Med. Chem. Lett., 15, 1205-1211.
[Riley 2005] Riley, J.G.; Menggad, M.; Montoya-Peleaz, P.J.; Szarek, W.A.; Marolda, C.L.; Valvano, M.A.; Schutzbach, J.S.; Brockhausen, I. The wbbD gene of E. coli strain VW187 (O7:K1) encodes a UDP-Gal: GlcNAcalpha-pyrophosphate-R beta1,3-galactosyltransferase involved in the biosynthesis of O7-specific lipopolysaccharide (2005), Glycobiology, 15, 605-613.
[Brockhausen 2008] Brockhausen, I.; Riley, J.G.; Joynt, M.; Yang, X.; Szarek, W.A. Acceptor substrate specificity of UDP-Gal:GlcNAc-R beta1,3-galactosyltransferase (WbbD) from Escherichia coli O7:K1 (2008), Glycoconj. J., 25, 663-673.
[Brockhausen 2006] Brockhausen, I.; Szarek, W.A.; Riley, J.G.; Vlahakis, J.Z. Assay for a galactosyltransferase involved in the assembly of the O7-antigen repeat unit of Escherichia coli (2006), Methods Mol. Biol., 347, 253-264.